Mercuric Chloride
Dreissena polymorpha, Comparative Toxicogenomics Database, MeSH D008627

Mercuric Chloride results in increased expression of mRNA:
- ABCB1, ABCC1 (PMID 22819804)
